# CRK-BCAR1-DOCK1 complex

Organism: Homo sapiens

## Subunits
Breast cancer anti-estrogen resistance protein 1 (BCAR1, UniProt P56945). Docking protein which plays a central coordinating role for tyrosine kinase-based signaling related to cell adhesion. Implicated in induction of cell migration. Overexpression confers antiestrogen resistance on breast cancer cells.
Adapter molecule crk (CRK, UniProt P46108). The Crk-I and Crk-II forms differ in their biological activities. Crk-II has less transforming activity than Crk-I. Crk-II mediates attachment-induced MAPK8 activation, membrane ruffling and cell motility in a Rac-dependent manner. Involved in phagocytosis of apoptotic cells and cell motility via its interaction with DOCK1 and DOCK4. May regulate the EFNA5-EPHA3 signaling.
Dedicator of cytokinesis protein 1 (DOCK1, UniProt Q14185). Involved in cytoskeletal rearrangements required for phagocytosis of apoptotic cells and cell motility. Functions as a guanine nucleotide exchange factor (GEF), which activates Rac Rho small GTPases by exchanging bound GDP for free GTP. Its GEF activity may be enhanced by ELMO1